Automatic matches of the figure's words to Homo sapiens gene names (unchecked): SMC3, SMAD4, BUB3, PCNA, CDK2, CDK7, SKP2, DBF4, ORC3

Caption: Cell cycle pathway. Green, significantly decreased expression; blue, proteins encoded by both up- and downregulated genes; red, significantly increased expression.
Paper: Transcriptome Sequencing Reveals the Traits of Spermatogenesis and Testicular Development in Large Yellow Croaker (Larimichthys crocea). Shengyu Luo, et al. Genes (Basel). 2019 Dec;10(12):958. PMC6947352, F11
Pathway figure: Cell cycle pathway
